Type: complex
Organism: Homo sapiens

Curated causal relations that act on it:
FUZ (Protein fuzzy homolog) is a component of [this complex].
  Evidence (PMID 35740972; Homo sapiens): Some gene complexes, such as BBSome or CPLANE (ciliogenesis and planar polarity effector), have been linked to ciliogenesis. [this complex] is composed of INTU, FUZ and WDPCP, which bind to JBTS17 and RSG1 for cilia formation.

INTU (Protein inturned) is a component of [this complex].
  Evidence (PMID 35740972; Homo sapiens): Some gene complexes, such as BBSome or CPLANE (ciliogenesis and planar polarity effector), have been linked to ciliogenesis. [this complex] is composed of INTU, FUZ and WDPCP, which bind to JBTS17 and RSG1 for cilia formation.

WDPCP (WD repeat-containing and planar cell polarity effector protein fritz homolog) is a component of [this complex].
  Evidence (PMID 35740972; Homo sapiens): Some gene complexes, such as BBSome or CPLANE (ciliogenesis and planar polarity effector), have been linked to ciliogenesis. [this complex] is composed of INTU, FUZ and WDPCP, which bind to JBTS17 and RSG1 for cilia formation.

Regulated entity: CPLANE complex
Identifier: SIGNOR-C612
Members: FUZ, WDPCP, INTU